Reaction: dTDP-D-olivose (MNXM2670) = dTDP-4-dehydro-2,6-dideoxy-alpha-D-glucose (MNXM5728)
Not balanced or not checked.

The same reaction in each source database:
- KEGG: dTDP-4-oxo-2,6-dideoxy-D-glucose <=> dTDP-D-olivose
- ModelSEED: 2 H+ + dTDP-4-oxo-2,6-dideoxy-D-glucose = dTDP-D-olivose
- ModelSEED: 2 H+ + dTDP-4-oxo-2,6-dideoxy-alpha-D-glucose = dTDP-D-olivose

Names: R06446

Source identifiers: KEGG R06446, ModelSEED rxn04307, ModelSEED rxn39721
MetaNetX MNXR110251
